Candidate Homo sapiens genes, from OCR of the figure and alias matching: SLC7A5, SLC3A2, PSAT1, GPT, MPC1, MPC2, SLC25A1, PDC, GOT2, GLS, GPT2, BCAT2, GLUD1, GLUD2, GLUL, MDH1, ME1, GOT1, SLC25A13
Candidate Mus musculus genes, from OCR of the figure and alias matching: Slc7a5, Slc3a2, Psat1, Gpt, Mpc1, Mpc2, Slc25a1, Pdc, Got2, Gls, Gpt2, Bcat2, Glud1, Glul, Mdh1, Got1, Slc25a13

Caption: Glutamine/glutamate utilization in proliferating cells. Glutamine (Gln) and glutamate (Glu), shown in dark green text, donate carbon and/or nitrogen to diverse biosynthetic processes in proliferating cells. Glutamine is taken up from the extracellular environment by a number of SLC superfamily transporters, or synthesized de novo from glutamate and ammonia by glutamine synthetase (GLUL). A heterodimer of SLC7A5 (LAT1) and SLC3A2 couples glutamine efflux to uptake of aromatic and branched-chain amino acids, and SLC7A11 (xCT) couples glutamate efflux to cystine uptake. In the cytosol, glutamine donates its amide nitrogen (yielding glutamate) to a number of biosynthetic reactions catalyzed by glutamine amidotransferases, including reactions in the purine, pyrimidine and hexosamine biosynthetic pathways and also the asparagine synthetase reaction. In the mitochondrion, glutamine is converted to glutamate by glutaminases (GLS or GLS2), with the amide nitrogen released as ammonia. Cytosolic and mitochondrial glutamate can exchange via the aspartate/glutamate carrier SLC25A13. In the cytosol, glutamate together with glycine and cysteine form the antioxidant tripeptide glutathione. Reversible transaminases, some of which have cytosolic and mitochondrial isoforms, interchange glutamate and α-ketoglutarate (α-KG), coupled to the interchange of α-ketoacids and amino acids including serine, alanine and aspartate. In the mitochondrion, glutamate can also be deaminated by glutamate dehydrogenase (GLUD1/2) to yield α-KG and ammonia. Glutamate can also be directly incorporated in the proline synthesis pathway. Thick blue arrows indicate multistep pathways and blue text indicates their products. Abbreviations: AA, amino acids;α-KG, α-ketoglutarate; BCAT, branched-chain amino transaminase; GLUL, glutamine synthetase; GLS/GLS2, glutaminase/glutaminase 2; GOT, aspartate aminotransferase; GPT, alanine transaminase; MDH, malate dehydrogenase; ME, malic enzyme; MPC, mitochondrial pyruvate carrier; OAA, oxaloacetate, PDC, pyruvate dehydrogenase complex; 3-PHP, 3-phosphohydroxypyruvate; 3-PS, 3-phosphoserine; Succ-CoA, succinyl-Coenzyme A. Amino acids are denoted by their standard three-letter abbreviations.
Paper: Targeting amino acid metabolism for cancer therapy. Michael J. Lukey, et al. Drug Discov Today. ;22(5):796-804. PMC5429979, F2
Pathway figure: Glutamine/glutamate utilization in proliferating cells
